Complex: MBL-I complex
Species: Homo sapiens
Database: CORUM
Description: MBL copurified with MASP-1 and sMAP, the truncated form of MASP2. The MBL-I complex activates C2 of the complement system, but does not activate C4 due to the absence of MASP-2. sMAP (O00187-2) is a splice variant of MASP2.
Functions: complement activation, lectin pathway; innate immune response
Cell line: serum
Purification: affinity chromatography technology
Reference: PMID 21371091

Subunits (3):
- MBL2 (mannose binding lectin 2): Mannose-binding protein C
- MASP1 (MBL associated serine protease 1): Mannan-binding lectin serine protease 1
- MASP2 (MBL associated serine protease 2): Mannan-binding lectin serine protease 2
